Data on one enzyme class from the literature (BRENDA) (part 2 of 3)
Reaction: beta-D-galactosyl-(1->3)-N-acetyl-alpha-D-galactosaminyl-[glycoprotein]-L-serine/L-threonine + H2O = beta-D-galactosyl-(1->3)-N-acetyl-D-galactosamine + [glycoprotein]-L-serine/L-threonine

Metals and ions:
- Ca2+ (at a level twice the EDTA concentration completely restores enzyme activity); Streptococcus pneumoniae [Kobata 1978]
- Co2+ (activates at 5 mM); Bifidobacterium longum [Suzuki 2009]
- Cu2+ (7% residual activity at 5 mM); Bifidobacterium bifidum [Kiyohara 2012]
- Mg2+ (activates at 5 mM); Bifidobacterium longum [Suzuki 2009]
- Mg2+ (at a level twice the EDTA concentration completely restores enzyme activity); Streptococcus pneumoniae [Kobata 1978]
- Mn2+ (75% residual activity at 5 mM); Bifidobacterium bifidum [Kiyohara 2012]
- Mn2+ (activates at 5 mM); Bifidobacterium longum [Suzuki 2009]
- NaCl (effects on kinetics, overview); Streptococcus pneumoniae R6 [Willis 2009]
- NaN3 (effects on kinetics, overview); Streptococcus pneumoniae R6 [Willis 2009]
- Ni2+ (activates at 5 mM); Bifidobacterium longum [Suzuki 2009]
- Sodium formate (effects on kinetics, overview); Streptococcus pneumoniae R6 [Willis 2009]
- Zn2+ (30% residual activity at 5 mM); Bifidobacterium bifidum [Kiyohara 2012]

Inhibitors (-):
- 1 mM of Ca2+, Zn2+, Co2+, Mn2+, Mg2+, and Fe2+, or the chelating reagent EDTA have no effect on activity; Clostridium perfringens [Ashida 2008]
- 1 mM of Mg2+, Ni2+, Ca2+, Co2+, Na+, Mn2+, Fe2+, Fe3+, EGTA, and EDTA have little effect on the enzyme activity; Enterococcus faecalis [Goda 2008]
- EngBF is not significantly inhibited by divalent cations; Bifidobacterium longum [Ashida 2008]
- not affected by Mg2+, Ca2+, Co2+,Ni2+, and EDTA; Bifidobacterium bifidum [Kiyohara 2012]
- Ag+ (5 mM, 35% inhibition); Brevibacillus laterosporus [Yoshimoto 1990]
- C2H5HgCl (5 mM, 23% inhibition); Brevibacillus laterosporus [Yoshimoto 1990]
- Ca2+; Bifidobacterium longum [Suzuki 2009]
- Ca2+ (2.5 mM CaCl2, 3.3% inhibition); Streptococcus pneumoniae [Endo 1976]
- Ca2+ (5 mM, 26% inhibition); Brevibacillus laterosporus [Yoshimoto 1990]
- Cd2+ (5 mM, 22% inhibition); Brevibacillus laterosporus [Yoshimoto 1990]
- Cd2+ (strong inhibition at 5 mM); Bifidobacterium longum [Suzuki 2009]
- CH3HgCl (5 mM, 18% inhibition); Brevibacillus laterosporus [Yoshimoto 1990]
- Co2+ (5 mM, 18% inhibition); Brevibacillus laterosporus [Yoshimoto 1990]
- Cr3+ (5 mM, 58% inhibition); Brevibacillus laterosporus [Yoshimoto 1990]
- Cu2+ (1 mM greatly inhibits); Enterococcus faecalis [Goda 2008]
- Cu2+ (2.5 mM, 26% inhibition); Alcaligenes sp. [Fan 1988]
- Cu2+ (5 mM, 20% inhibition); Brevibacillus laterosporus [Yoshimoto 1990]
- Cu2+ (is severely inhibited by 1 mM); Clostridium perfringens [Ashida 2008]
- Cys (2 mM, 12% inhibition); Streptococcus pneumoniae [Umemoto 1977]
- Cys (2.5 mM, 32% inhibition); Alcaligenes sp. [Fan 1988]
- DFP (1 mM, 48% inhibition); Brevibacillus laterosporus [Yoshimoto 1990]
- EDTA; Bifidobacterium longum [Suzuki 2009]
- EDTA (2 mM, 40% inhibition); Streptococcus pneumoniae [Umemoto 1977]
- EDTA (2.5 mM, 63% inhibition); Streptococcus pneumoniae [Kobata 1978, Endo 1976]
- Fe2+ (1 mM); Bacillus sp. (in: Bacteria) [Ashida 2000a]
- Fe3+ (5 mM, 15% inhibition); Brevibacillus laterosporus [Yoshimoto 1990]
- galactonolactone (5 mM, 11% inhibition); Brevibacillus laterosporus [Yoshimoto 1990]
- glucose (5 mM, 11% inhibition); Brevibacillus laterosporus [Yoshimoto 1990]
- Hg2+; Bacillus sp. (in: Bacteria) [Ashida 2000a]
- Hg2+ (2 mM, complete inhibition); Streptococcus pneumoniae [Umemoto 1977]
- Hg2+ (2.5 mM, complete inhibition); Alcaligenes sp. [Fan 1988]
- Hg2+ (5 mM, 20% inhibition); Brevibacillus laterosporus [Yoshimoto 1990]
- iodoacetate (5 mM, 17% inhibition); Brevibacillus laterosporus [Yoshimoto 1990]
- L-Cys (2 mM, 12% inhibition); Streptococcus pneumoniae [Umemoto 1978]
- Li+; Bifidobacterium longum [Suzuki 2009]
- Mg2+ (2 mM, 28% inhibition); Streptococcus pneumoniae [Umemoto 1977]
- Mg2+ (2.5 mM, 2.2% inhibition); Streptococcus pneumoniae [Endo 1976]
- Mg2+ (5 mM, 17% inhibition); Brevibacillus laterosporus [Yoshimoto 1990]
- Mn2+ (2 mM, 29% inhibition); Streptococcus pneumoniae [Umemoto 1977]
- Mn2+ (2.5 mM, 35% inhibition); Alcaligenes sp. [Fan 1988]
- Mn2+ (2.5 mM, 44% inhibition); Streptococcus pneumoniae [Kobata 1978, Endo 1976]
- Mn2+ (5 mM, 22% inhibition); Brevibacillus laterosporus [Yoshimoto 1990]
- N-bromosuccinimide (1 mM, complete inhibition); Brevibacillus laterosporus [Yoshimoto 1990]
- p-chloromercuribenzenesulfonate (1 mM, 60% inhibition); Streptococcus pneumoniae [Kobata 1978, Endo 1976]
- p-Nitrophenyl-2-acetamido-2-deoxy-3-O-beta-D-galactopyranosyl-beta-D-galactopyranoside; Streptococcus pneumoniae [Umemoto 1978]
- PCMB (1 mM, 26% inhibition); Brevibacillus laterosporus [Yoshimoto 1990]
- SDS (strong inhibition); Bacillus sp. (in: Bacteria) [Ashida 2001]
- sodium deoxycholate (slightly effective); Bacillus sp. (in: Bacteria) [Ashida 2001]
- Triton X-100 (slightly effective); Bacillus sp. (in: Bacteria) [Ashida 2001]
- Tween 20 (slightly effective); Bacillus sp. (in: Bacteria) [Ashida 2001]
- Tween 80 (slightly effective); Bacillus sp. (in: Bacteria) [Ashida 2001]
- Zn2+ (2.5 mM, 66% inhibition); Streptococcus pneumoniae [Kobata 1978, Endo 1976]
- Zn2+ (5 mM, 9% inhibition); Brevibacillus laterosporus [Yoshimoto 1990]
- Zn2+ (strong inhibition at 5 mM); Bifidobacterium longum [Suzuki 2009]

KM:
- Km for glycopeptides obtained by trypsin digestion of human erythrocyte membrane; Streptococcus pneumoniae [Endo 1976]
- kinetic analysis, overview; Streptococcus pneumoniae R6 [Willis 2009]
- 0.0012 mM for 2,4-dinitrophenyl beta-D-Gal-(1->3)-alpha-D-GalNAc (pH 6.5, 37°C, mutant E796Q); Streptococcus pneumoniae R6 [Willis 2009]
- 0.0013 mM for 2,4-dinitrophenyl beta-D-Gal-(1->3)-alpha-D-GalNAc (pH 6.5, 37°C, mutant E796A); Streptococcus pneumoniae R6 [Willis 2009]
- 0.021 mM for 4-nitrophenyl beta-D-Gal-(1->3)-alpha-D-GalNAc (pH 6.5, 37°C, mutant E796A); Streptococcus pneumoniae R6 [Willis 2009]
- 0.0218 mM for Galbeta(1,3)GalNAcalpha-1-p-nitrophenol (wild-type, pH 5.0, 37°C); Bifidobacterium longum [Fujita 2005]
- 0.0218 mM for Galbeta(1-3)GalNAcalpha1-p-nitrophenol (wild-type enzyme); Bifidobacterium longum [Fujita 2005]
- 0.033 mM for 2,4-dinitrophenyl beta-D-Gal-(1->3)-alpha-D-GalNAc (pH 6.5, 37°C, mutant D764A); Streptococcus pneumoniae R6 [Willis 2009]
- 0.034 mM for 2,4-dinitrophenyl beta-D-Gal-(1->3)-alpha-D-GalNAc (pH 6.5, 37°C, DELTA1-39 deletion mutant); Streptococcus pneumoniae R6 [Willis 2009]
- 0.0384 mM for Galbeta(1,3)GalNAcalpha-1-p-nitrophenol (mutant D762A, pH 5.0, 37°C); Bifidobacterium longum [Fujita 2005]
- 0.0384 mM for Galbeta(1-3)GalNAcalpha1-p-nitrophenol (mutant enzyme D762A); Bifidobacterium longum [Fujita 2005]
- 0.048 mM for 2,4-dinitrophenyl beta-D-Gal-(1->3)-alpha-D-GalNAc (pH 6.5, 37°C, DELTA1-39,DELTA1568-1767 deletion mutant); Streptococcus pneumoniae R6 [Willis 2009]
- 0.051 mM for Galbeta1-3GalNAcalpha1-pNP; Clostridium perfringens [Ashida 2008]
- 0.0596 mM for Galbeta1-3GalNAcalpha-pNP; Enterococcus faecalis [Goda 2008]
- 0.062 mM for 4-nitrophenyl beta-D-Gal-(1->3)-alpha-D-GalNAc (pH 6.5, 37°C, DELTA1-39 deletion mutant); Streptococcus pneumoniae R6 [Willis 2009]
- 0.107 mM for Galbeta(1,3)GalNAcalpha-1-p-nitrophenol (mutant E822A, pH 5.0, 37°C); Bifidobacterium longum [Fujita 2005]
- 0.107 mM for Galbeta(1-3)GalNAcalpha1-p-nitrophenol (mutant enzyme E822A); Bifidobacterium longum [Fujita 2005]
- 0.165 mM for Galbeta(1,3)GalNAcalpha-1-p-nitrophenol (pH 5.0, 37°C); Bifidobacterium longum [Katayama 2005]
- 0.17 mM for dansyl-Ser-GalNAc-Gal; Alcaligenes sp. [Fan 1990b]
- 0.212 mM for 4-nitrophenyl beta-D-Gal-(1->3)-alpha-D-GalNAc (pH 6.5, 37°C, mutant E796Q); Streptococcus pneumoniae R6 [Willis 2009]
- 0.23 mM for Galbeta(1-3)GalNAcalpha(1-)OC6H4-o-NO2; Streptococcus pneumoniae [Umemoto 1978]
- 0.25 mM for Galbeta(1-3)GalNAcalpha(1-)OC6H4-p-NO2; Streptococcus pneumoniae [Umemoto 1978]
- 0.32 mM for asialoglycophorin; Alcaligenes sp. [Fan 1990a]
- 0.52 mM for asialofetuin; Brevibacillus laterosporus [Yoshimoto 1990]
- 0.78 mM for asialo-kappa-casein; Brevibacillus laterosporus [Yoshimoto 1990]
- 1 mM for asialofetuin; Streptococcus pneumoniae [Umemoto 1977]
- 1.43 mM for dansyl-Thr-GalNAc-Gal; Alcaligenes sp. [Fan 1990b]
- 17.1 mM for 4,6-dimethoxy-1,3,5-triazin-2-yl alpha-N-acetylgalactosaminide (at pH 5.0 and 37°C); Bifidobacterium bifidum [Kiyohara 2012]
- 2.1 mM for 2,4-dinitrophenyl-GalNAc-alpha-R (pH 6.5, 37°C, mutant E796A); Streptococcus pneumoniae R6 [Willis 2009]
- 2.2 mM for Tn antigen (at pH 5.0 and 37°C); Bifidobacterium bifidum [Kiyohara 2012]
- 2.4 mM for 2,4-dinitrophenyl-GalNAc-alpha-R (pH 6.5, 37°C, DELTA1-39 deletion mutant); Streptococcus pneumoniae R6 [Willis 2009]
- 3.2 mM for asialo kappa-casein; Alcaligenes sp. [Fan 1988, Fan 1990b]
- 3.7 mM for asialofetuin; Alcaligenes sp. [Fan 1988, Fan 1990b]

kcat:
- 0.23 s-1 for Galbeta(1,3)GalNAcalpha-1-p-nitrophenol (mutant E822A, pH 5.0, 37°C); Bifidobacterium longum [Fujita 2005]
- 0.23 s-1 for Galbeta(1-3)GalNAcalpha1-p-nitrophenol (mutant enzyme E822A); Bifidobacterium longum [Fujita 2005]
- 0.76 s-1 for 2,4-dinitrophenyl beta-D-Gal-(1->3)-alpha-D-GalNAc (pH 6.5, 37°C, mutant D764A); Streptococcus pneumoniae R6 [Willis 2009]
- 1 s-1 for 4-nitrophenyl beta-D-Gal-(1->3)-alpha-D-GalNAc (pH 6.5, 37°C, mutant E796A); Streptococcus pneumoniae R6 [Willis 2009]
- 1.6 s-1 for 2,4-dinitrophenyl-GalNAc-alpha-R (pH 6.5, 37°C, DELTA1-39 deletion mutant); Streptococcus pneumoniae R6 [Willis 2009]
- 110 s-1 for Galbeta1-3GalNAcalpha1-pNP; Clostridium perfringens [Ashida 2008]
- 14 s-1 for 2,4-dinitrophenyl beta-D-Gal-(1->3)-alpha-D-GalNAc (pH 6.5, 37°C, mutant E796Q); Streptococcus pneumoniae R6 [Willis 2009]
- 16.7 s-1 for 4,6-dimethoxy-1,3,5-triazin-2-yl alpha-N-acetylgalactosaminide (at pH 5.0 and 37°C); Bifidobacterium bifidum [Kiyohara 2012]
- 17.8 s-1 for Galbeta(1,3)GalNAcalpha-1-p-nitrophenol (pH 5.0, 37°C); Bifidobacterium longum [Fujita 2005]
- 17.8 s-1 for Galbeta(1-3)GalNAcalpha1-p-nitrophenol (wild-type enzyme); Bifidobacterium longum [Fujita 2005]
- 18 s-1 for 2,4-dinitrophenyl beta-D-Gal-(1->3)-alpha-D-GalNAc (pH 6.5, 37°C, mutant E796A); Streptococcus pneumoniae R6 [Willis 2009]
- 2.1 s-1 for 4-nitrophenyl beta-D-Gal-(1->3)-alpha-D-GalNAc (pH 6.5, 37°C, mutant E796Q); Streptococcus pneumoniae R6 [Willis 2009]
- 37 s-1 for Galbeta(1,3)GalNAcalpha-1-p-nitrophenol (pH 5.0, 37°C); Bifidobacterium longum [Katayama 2005]
- 47.6 s-1 for Tn antigen (at pH 5.0 and 37°C); Bifidobacterium bifidum [Kiyohara 2012]
- 49.9 s-1 for Galbeta1-3GalNAcalpha-pNP; Enterococcus faecalis [Goda 2008]
- 5 s-1 for 2,4-dinitrophenyl-GalNAc-alpha-R (pH 6.5, 37°C, mutant E796A); Streptococcus pneumoniae R6 [Willis 2009]
- 541 s-1 for 2,4-dinitrophenyl beta-D-Gal-(1->3)-alpha-D-GalNAc (pH 6.5, 37°C, DELTA1-39 deletion mutant); Streptococcus pneumoniae R6 [Willis 2009]
- 579 s-1 for 4-nitrophenyl beta-D-Gal-(1->3)-alpha-D-GalNAc (pH 6.5, 37°C, DELTA1-39 deletion mutant); Streptococcus pneumoniae R6 [Willis 2009]
- 748 s-1 for 2,4-dinitrophenyl beta-D-Gal-(1->3)-alpha-D-GalNAc (pH 6.5, 37°C, DELTA1-39,DELTA1568-1767 deletion mutant); Streptococcus pneumoniae R6 [Willis 2009]
- 8.17 s-1 for Galbeta(1,3)GalNAcalpha-1-p-nitrophenol (mutant D762A, pH 5.0, 37°C); Bifidobacterium longum [Fujita 2005]
- 8.17 s-1 for Galbeta(1-3)GalNAcalpha1-p-nitrophenol (mutant enzyme D762A); Bifidobacterium longum [Fujita 2005]

kcat/KM:
- 0.0006 mM-1 s-1 for 2,4-dinitrophenyl-GalNAc-alpha-R (pH 6.5, 37°C, DELTA1-39 deletion mutant); Streptococcus pneumoniae R6 [Willis 2009]
- 0.002 mM-1 s-1 for 2,4-dinitrophenyl-GalNAc-alpha-R (pH 6.5, 37°C, mutant E796A); Streptococcus pneumoniae R6 [Willis 2009]
- 0.0099 mM-1 s-1 for 4-nitrophenyl beta-D-Gal-(1->3)-alpha-D-GalNAc (pH 6.5, 37°C, mutant E796Q); Streptococcus pneumoniae R6 [Willis 2009]
- 0.023 mM-1 s-1 for 2,4-dinitrophenyl beta-D-Gal-(1->3)-alpha-D-GalNAc (pH 6.5, 37°C, mutant D764A); Streptococcus pneumoniae R6 [Willis 2009]
- 0.048 mM-1 s-1 for 4-nitrophenyl beta-D-Gal-(1->3)-alpha-D-GalNAc (pH 6.5, 37°C, mutant E796A); Streptococcus pneumoniae R6 [Willis 2009]
- 0.987 mM-1 s-1 for 2,4-dinitrophenyl beta-D-Gal-(1->3)-alpha-D-GalNAc (pH 6.5, 37°C, mutant D658A); Streptococcus pneumoniae R6 [Willis 2009]
- 11.7 mM-1 s-1 for 2,4-dinitrophenyl beta-D-Gal-(1->3)-alpha-D-GalNAc (pH 6.5, 37°C, mutant E796Q); Streptococcus pneumoniae R6 [Willis 2009]
- 13.8 mM-1 s-1 for 2,4-dinitrophenyl beta-D-Gal-(1->3)-alpha-D-GalNAc (pH 6.5, 37°C, mutant E796A); Streptococcus pneumoniae R6 [Willis 2009]
- 15.6 mM-1 s-1 for 2,4-dinitrophenyl beta-D-Gal-(1->3)-alpha-D-GalNAc (pH 6.5, 37°C, DELTA1-39,DELTA1568-1767 deletion mutant); Streptococcus pneumoniae R6 [Willis 2009]
- 15.9 mM-1 s-1 for 2,4-dinitrophenyl beta-D-Gal-(1->3)-alpha-D-GalNAc (pH 6.5, 37°C, DELTA1-39 deletion mutant); Streptococcus pneumoniae R6 [Willis 2009]
- 9.3 mM-1 s-1 for 4-nitrophenyl beta-D-Gal-(1->3)-alpha-D-GalNAc (pH 6.5, 37°C, DELTA1-39 deletion mutant); Streptococcus pneumoniae R6 [Willis 2009]

Specific activity:
- 11.5 µmol/min/mg; Streptococcus pneumoniae [Kobata 1978]
- 2.18 µmol/min/mg; Alcaligenes sp. [Fan 1988]
- 30.1 µmol/min/mg; Bacillus sp. (in: Bacteria) [Ashida 2000a]

Function:
- physiological function (the enzyme is responsible for catalyzing the liberation of galactosyl beta-1,3-N-acetyl-D-galactosamine linked to serine or threonine residues of mucin-type glycoproteins); Streptococcus pneumoniae TIGR4 [Gregg 2009]

Localisation:
- cell surface; Bifidobacterium longum [Katayama 2005]
- extracellular; Mus musculus [Murakami 1999]

Source tissue:
- brain (extracellular matrix); Mus musculus [Murakami 1999]
- culture filtrate; Trichoderma virens [Prasad 1997]
- culture medium; Streptococcus pneumoniae, Alcaligenes sp., Streptomyces sp., Bacillus sp. (in: Bacteria), Trichoderma virens [Endo 1976, Umemoto 1978, Fan 1988, Iwase 1988, Glasgow 1977, Ashida 2000a, Prasad 1997, Ishii-Karakasa 1997, Ishii-Karakasa 1992]

Variants:
- construction of a DELTA1-39 deletion and DELTA1-39,DELTA1568-1767 deletion mutants; Streptococcus pneumoniae R6 [Willis 2009]
- D1058N (activity in cell-free extracts of Escherichia coli almost comparable to wild-type); Bifidobacterium longum [Fujita 2005]
- D1106N (10-30% activity compared to wild-type); Bifidobacterium longum [Fujita 2005]
- D1106N (Escherichia coli cells expressing the mutant enzyme exhibit 10-30% of the wild-type endo-alpha-GalNAc activity); Bifidobacterium longum [Fujita 2005]
- D1248N (10-30% activity compared to wild-type); Bifidobacterium longum [Fujita 2005]
- D1295A (site-directed mutagenesis, the mutant shows highly reduced activity compared to the truncated wild-type enzyme); Bifidobacterium longum [Suzuki 2009]
- D601N (Escherichia coli cells expressing the mutant enzyme exhibit endo-alpha-GalNAc activity almost comparable with that of the cells carrying wild-type); Bifidobacterium longum [Fujita 2005]
- D601N (activity in cell-free extracts of Escherichia coli almost comparable to wild-type); Bifidobacterium longum [Fujita 2005]
- D605N (10-30% activity compared to wild-type); Bifidobacterium longum [Fujita 2005]
- D605N (Escherichia coli cells expressing the mutant enzyme exhibit 10-30% of the wild-type endo-alpha-GalNAc activity); Bifidobacterium longum [Fujita 2005]
- D612N (Escherichia coli cells expressing the mutant enzyme exhibit endo-alpha-GalNAc activity almost comparable with that of the cells carrying wild-type); Bifidobacterium longum [Fujita 2005]
- D612N (activity in cell-free extracts of Escherichia coli almost comparable to wild-type); Bifidobacterium longum [Fujita 2005]
- D655N (10-30% activity compared to wild-type); Bifidobacterium longum [Fujita 2005]
- D655N (Escherichia coli cells expressing the mutant enzyme exhibit 10-30% of the wild-type endo-alpha-GalNAc activity); Bifidobacterium longum [Fujita 2005]
- D658A (site-directed mutagenesis, the substrate specificity and activity is altered compared to the wild-type enzyme); Streptococcus pneumoniae R6 [Willis 2009]
- D665N (Escherichia coli cells expressing the mutant enzyme exhibit endo-alpha-GalNAc activity almost comparable with that of the cells carrying wild-type); Bifidobacterium longum [Fujita 2005]
- D665N (activity in cell-free extracts of Escherichia coli almost comparable to wild-type); Bifidobacterium longum [Fujita 2005]
- D682A (no activity); Bifidobacterium longum [Fujita 2005]
- D682A (site-directed mutagenesis, the mutant shows reduced activity compared to the truncated wild-type enzyme); Bifidobacterium longum [Suzuki 2009]
- D682N (Escherichia coli cells expressing the mutant enzyme exhibit less than 2% of the wild-type endo-alpha-GalNAc activity); Bifidobacterium longum [Fujita 2005]
- D682N (significant decrease in activity (below 2%)); Bifidobacterium longum [Fujita 2005]
- D700N (Escherichia coli cells expressing the mutant enzyme exhibit endo-alpha-GalNAc activity almost comparable with that of the cells carrying wild-type); Bifidobacterium longum [Fujita 2005]
- D700N (activity in cell-free extracts of Escherichia coli almost comparable to wild-type); Bifidobacterium longum [Fujita 2005]
- D762A (activity almost comparable to wild-type); Bifidobacterium longum [Fujita 2005]
- D762A (kcat/KM is 3.9fold lower than wild-type value); Bifidobacterium longum [Fujita 2005]
- D762N (Escherichia coli cells expressing the mutant enzyme exhibit less than 2% of the wild-type endo-alpha-GalNAc activity); Bifidobacterium longum [Fujita 2005]
- D762N (significant decrease in activity (below 2%)); Bifidobacterium longum [Fujita 2005]
- D764A (site-directed mutagenesis, the substrate specificity and activity is altered compared to the wild-type enzyme); Streptococcus pneumoniae R6 [Willis 2009]
- D764F (site-directed mutagenesis, the substrate specificity and activity is altered compared to the wild-type enzyme); Streptococcus pneumoniae R6 [Willis 2009]
- D789A (no activity); Bifidobacterium longum [Fujita 2005]
- D789A (site-directed mutagenesis, the mutant shows reduced activity compared to the truncated wild-type enzyme); Bifidobacterium longum [Suzuki 2009]
- D789N (Escherichia coli cells expressing the mutant enzyme exhibit less than 2% of the wild-type endo-alpha-GalNAc activity); Bifidobacterium longum [Fujita 2005]
- D789N (significant decrease in activity (below 2%)); Bifidobacterium longum [Fujita 2005]
- D839N (Escherichia coli cells expressing the mutant enzyme exhibit endo-alpha-GalNAc activity almost comparable with that of the cells carrying wild-type); Bifidobacterium longum [Fujita 2005]
- D839N (activity in cell-free extracts of Escherichia coli almost comparable to wild-type); Bifidobacterium longum [Fujita 2005]
- D864N (Escherichia coli cells expressing the mutant enzyme exhibit endo-alpha-GalNAc activity almost comparable with that of the cells carrying wild-type); Bifidobacterium longum [Fujita 2005]
- D864N (activity in cell-free extracts of Escherichia coli almost comparable to wild-type); Bifidobacterium longum [Fujita 2005]
- D898N (Escherichia coli cells expressing the mutant enzyme exhibit endo-alpha-GalNAc activity almost comparable with that of the cells carrying wild-type); Bifidobacterium longum [Fujita 2005]
- D898N (activity in cell-free extracts of Escherichia coli almost comparable to wild-type); Bifidobacterium longum [Fujita 2005]
- E1276Q (10-30% activity compared to wild-type); Bifidobacterium longum [Fujita 2005]
- E1276Q (Escherichia coli cells expressing the mutant enzyme exhibit 10-30% of the wild-type endo-alpha-GalNAc activity); Bifidobacterium longum [Fujita 2005]
- E1302Q (Escherichia coli cells expressing the mutant enzyme exhibit endo-alpha-GalNAc activity almost comparable with that of the cells carrying wild-type); Bifidobacterium longum [Fujita 2005]
- E1302Q (activity in cell-free extracts of Escherichia coli almost comparable to wild-type); Bifidobacterium longum [Fujita 2005]
- E1350Q (Escherichia coli cells expressing the mutant enzyme exhibit endo-alpha-GalNAc activity almost comparable with that of the cells carrying wild-type); Bifidobacterium longum [Fujita 2005]
- E1350Q (activity in cell-free extracts of Escherichia coli almost comparable to wild-type); Bifidobacterium longum [Fujita 2005]
- E679Q (Escherichia coli cells expressing the mutant enzyme exhibit endo-alpha-GalNAc activity almost comparable with that of the cells carrying wild-type); Bifidobacterium longum [Fujita 2005]
- E679Q (activity in cell-free extracts of Escherichia coli almost comparable to wild-type); Bifidobacterium longum [Fujita 2005]
- E723Q (10-30% activity compared to wild-type); Bifidobacterium longum [Fujita 2005]
- E723Q (Escherichia coli cells expressing the mutant enzyme exhibit 10-30% of the wild-type endo-alpha-GalNAc activity); Bifidobacterium longum [Fujita 2005]
- E796A (site-directed mutagenesis, the substrate specificity and activity is altered compared to the wild-type enzyme); Streptococcus pneumoniae R6 [Willis 2009]
- E796Q (site-directed mutagenesis, the substrate specificity and activity is altered compared to the wild-type enzyme); Streptococcus pneumoniae R6 [Willis 2009]
- E822A (kcat/KM is 380fold lower than wild-type value); Bifidobacterium longum [Fujita 2005]
- E822A (significant decrease in kcat and slight increase in Km); Bifidobacterium longum [Fujita 2005]
- E822A (site-directed mutagenesis, the mutant shows highly reduced activity compared to the truncated wild-type enzyme); Bifidobacterium longum [Suzuki 2009]
- E822Q (significant decrease in activity (below 2%)); Bifidobacterium longum [Fujita 2005]
- E828Q (10-30% activity compared to wild-type); Bifidobacterium longum [Fujita 2005]
- E828Q (Escherichia coli cells expressing the mutant enzyme exhibit 10-30% of the wild-type endo-alpha-GalNAc activity); Bifidobacterium longum [Fujita 2005]
- E882Q (Escherichia coli cells expressing the mutant enzyme exhibit less than 2% of the wild-type endo-alpha-GalNAc activity); Bifidobacterium longum [Fujita 2005]
- K1199A (site-directed mutagenesis, the mutant shows increased activity compared to the truncated wild-type enzyme); Bifidobacterium longum [Suzuki 2009]
- N720A (site-directed mutagenesis, the mutant shows increased activity compared to the truncated wild-type enzyme); Bifidobacterium longum [Suzuki 2009]
- Q894A (site-directed mutagenesis, the mutant shows increased activity compared to the truncated wild-type enzyme); Bifidobacterium longum [Suzuki 2009]
- S1248N (Escherichia coli cells expressing the mutant enzyme exhibit 10-30% of the wild-type endo-alpha-GalNAc activity); Bifidobacterium longum [Fujita 2005]
- W748A (site-directed mutagenesis, the mutant shows highly reduced activity compared to the truncated wild-type enzyme); Bifidobacterium longum [Suzuki 2009]
- W748F (site-directed mutagenesis, the mutant shows highly reduced activity compared to the truncated wild-type enzyme); Bifidobacterium longum [Suzuki 2009]
- W748Y (site-directed mutagenesis, the mutant shows highly reduced activity compared to the truncated wild-type enzyme); Bifidobacterium longum [Suzuki 2009]
- W750A (site-directed mutagenesis, the mutant shows highly reduced activity compared to the truncated wild-type enzyme); Bifidobacterium longum [Suzuki 2009]
- W750F (site-directed mutagenesis, the mutant shows reduced activity compared to the truncated wild-type enzyme); Bifidobacterium longum [Suzuki 2009]
- W750Y (site-directed mutagenesis, the mutant shows reduced activity compared to the truncated wild-type enzyme); Bifidobacterium longum [Suzuki 2009]
- Y787F (site-directed mutagenesis, the mutant shows highly reduced activity compared to the truncated wild-type enzyme); Bifidobacterium longum [Suzuki 2009]

Subunits:
- analysis of the three-dimensional structure of the recombinant protein, the enzyme contains several putative carbohydrate binding modules, structure-function relationship, overview; Streptococcus pneumoniae R6 [Willis 2009]
- docking analysis and structural model building, overview; Bifidobacterium longum [Suzuki 2009]
- x * 190000, SDS-PAGE; Streptococcus pneumoniae [Glasgow 1977]
- x * 200000, SDS-PAGE; Bifidobacterium longum [Fujita 2005]
- x * 210000, SDS-PAGE; Bifidobacterium longum [Katayama 2005]
- x * 210269, calculated from sequence; Bifidobacterium longum [Fujita 2005]
- monomer (1 * 110000, SDS-PAGE); Bacillus sp. (in: Bacteria) [Ashida 2000a]
- monomer (1 * 150000, SDS-PAGE); Enterococcus faecalis [Goda 2008]
- monomer (1 * 160000, SDS-PAGE); Alcaligenes sp. [Fan 1988]
- monomer (1 * 200000, SDS-PAGE, gel filtration); Bifidobacterium longum [Fujita 2005]
- tetramer (4 * 48000, SDS-PAGE); Brevibacillus laterosporus [Yoshimoto 1990]

Molecular weight:
- 105000 Da (gel filtration); Streptomyces sp. [Ishii-Karakasa 1992]
- 110000 Da (gel filtration); Bacillus sp. (in: Bacteria) [Ashida 2000a]
- 150000 Da (1 * 150000, SDS-PAGE); Enterococcus faecalis [Goda 2008]
- 160000 Da (gel filtration); Streptococcus pneumoniae, Alcaligenes sp. [Umemoto 1977, Fan 1988]
- 190000 Da (x * 190000, SDS-PAGE); Streptococcus pneumoniae [Glasgow 1977]
- 200000 Da (gel filtration); Bifidobacterium longum [Fujita 2005]
- 210000 Da (gel filtration); Brevibacillus laterosporus [Yoshimoto 1990]
- 210000 Da (predicted from amino acid sequence); Bifidobacterium longum [Katayama 2005]
- 210269 Da (x * 210269, calculated from sequence); Bifidobacterium longum [Fujita 2005]
- 210300 Da (calculated from amino acid sequence); Bifidobacterium longum [Fujita 2005]
- 48000 Da (4 * 48000, SDS-PAGE); Brevibacillus laterosporus [Yoshimoto 1990]

pH optimum:
- bell-shaped dependence of kcat/Km upon pH; Streptococcus pneumoniae R6 [Willis 2009]
- optimal pH between pH 5-6 for all hydrolyzable substrates of EngBF; Bifidobacterium longum [Ashida 2008]
- 4.5-5; Alcaligenes sp. [Fan 1988]
- 4.5-6 (hydrolysis of dansyl-Thr-GalNAc-Gal); Alcaligenes sp. [Fan 1990b]
- 4.5-7.5 (hydrolysis of dansyl-Ser-GalNAc-Gal); Alcaligenes sp. [Fan 1990b]
- 5; Bacillus sp. (in: Bacteria), Bifidobacterium longum, Bifidobacterium bifidum [Ashida 2000a, Fujita 2005, Kiyohara 2012]
- 5 (at 37°C in 10 mM acetate buffer); Bifidobacterium longum [Katayama 2005]
- 5.5; Streptomyces sp. [Ishii-Karakasa 1992]
- 5.5-7; Streptococcus pneumoniae [Umemoto 1978]
- 6; Streptococcus pneumoniae, Trichoderma virens, Enterococcus faecalis [Kobata 1978, Endo 1976, Prasad 1997, Goda 2008]
- 6 (assay at); Bifidobacterium longum [Ashida 2010]
- 6 (optimum pH of the enzyme for Galbeta1-3GalNAcalpha1-pNP hydrolysis is at pH 6.0 and 9.0, whereas optimum pH for other substrates hydrolyzed is around pH 6.0); Clostridium perfringens [Ashida 2008]
- 6.5 (assay at); Streptococcus pneumoniae R6 [Willis 2009]
- 7 (assay at); Bifidobacterium longum [Suzuki 2009]
- 7.6; Streptococcus pneumoniae [Umemoto 1977]
- 8; Brevibacillus laterosporus [Yoshimoto 1990]

Enzyme: EC 3.2.1.97: endo-alpha-N-acetylgalactosaminidase.

References:
[Kobata 1978] Kobata, A.; Takasaki, S. endo-beta-Galactosidase and endo-alpha-N-acetylgalactosaminidase from Diplococcus pneumoniae (1978), Methods Enzymol., 50, 560-584.
[Endo 1976] Endo, Y.; Kobata, A. Partial purification and characterization of an endo-alpha-N-acetylgalactosaminidase from the culture medium of Diplococcus pneumoniae (1976), J. Biochem., 80, 1-8.
[Umemoto 1978] Umemoto, J.; Matta, K.L.; Barlow, J.J.; Bhavanandan, V.P. Action of endo-alpha-N-acetyl-D-galactosaminidase on synthetic glycosides including chromogenic substrates (1978), Anal. Biochem., 91, 186-193.
[Umemoto 1977] Umemoto, J.; Bhavanandan, V.P.; Davidson, E.A. Purification and properties of an endo-alpha-N-acetyl-D-galactosaminidase from Diplococcus pneumoniae (1977), J. Biol. Chem., 252, 8609-8614.
[Fan 1988] Fan, J.Q.; Kadowaki, S.; Yamamoto, K.; Kumagai, H.; Tochikura, T. Purification and characterization of endo-alpha-N-acetylgalactosaminidase from Alcaligenes sp. (1988), Agric. Biol. Chem., 52, 1715-1723.
[Iwase 1988] Iwase, H.; Ishii, I.; Ishihara, K.; Tanaka, Y.; Omura, S.; Hotta, K. Release of oligosaccharides possessing reducing-end N-acetylgalactosamine from mucus glycoprotein in Streptomyces sp. OH-11242 culture medium through action of endo-type glycosidase (1988), Biochem. Biophys. Res. Commun., 151, 422-428.
[Glasgow 1977] Glasgow, L.R.; Paulson, J.C.; Hill, R.L. Systematic purification of five glycosidases from Streptococcus (Diplococcus) pneumoniae (1977), J. Biol. Chem., 252, 8615-8623.
[Yoshimoto 1990] Yoshimoto, T.; Takahashi, E.; Tsuru, D. Purification and enzymatic properties of an endo-alpha-N-acetylgalactosaminidase from Bacillus laterosporus SS-16 (1990), J. Ferment. Bioeng., 70, 348-350.
[Ashida 2000a] Ashida, H.; Yamamoto, K.; Murata, T.; Usui, T.; Kumagai, H. Characterization of endo-alpha-N-acetylgalactosaminidase from Bacillus sp. and syntheses of neo-oligosaccharides using its transglycosylation activity (2000), Arch. Biochem. Biophys., 373, 394-400.
[Fan 1990a] Fan, J.Q.; Kanatani, K.; Andoh, N.; Yamamoto, K.; Kumagai, H.; Tochikura, T. Release of T-antigen, a carcinoma marker from native human cells by endo-alpha-N-acetylgalactosaminidase of Alcaligenes sp. (1990), Biochem. Biophys. Res. Commun., 172, 341-347.
[Fan 1990b] Fan, J.Q.; Yamamoto, K.; Matsumoto, Y.; Hirabayashi, Y.; Kumagai, H.; Tochikura, T. Action of endo-alpha-N-acetylgalactosaminidase from Alcaligenes sp. on amino acid-O-glycans: comparison with the enzyme from Diplococcus pneumoniae (1990), Biochem. Biophys. Res. Commun., 169, 751-757.
[Prasad 1997] Prasad, V.P.; Devaraj, H. Production of endo-N-acetyl-galactosaminidase from a mycoparasitic fungus Gliocladium virens (1997), Indian J. Exp. Biol., 35, 405-407.
[Ishii-Karakasa 1997] Ishii-Karakasa, I.; Iwase, H.; Hotta, K. Structural determination of the O-linked sialyl oligosaccharides liberated from fetuin with endo-alpha-N-acetylgalactosaminidase-S by HPLC analysis and 600-MHz 1H-NMR spectroscopy (1997), Eur. J. Biochem., 247, 709-715.
[Ishii-Karakasa 1992] Ishii-Karakasa, I.; Iwase, H.; Hotta, K.; Tanaka, Y.; Omura, S. Partial purification and characterization of an endo-alpha-N-acetylgalactosaminidase from the culture medium of Streptomyces sp. OH-11242 (1992), Biochem. J., 288, 475-482.
[Murakami 1999] Murakami, T.; Ohtsuka, A.; Su, W.D.; Taguchi, T.; Oohashi, T.; Murakami, T.; Abe, K.; Ninomiya, Y. The extracellular matrix in the mouse brain: its reactions to endo-alpha-N-acetylgalactosaminidase and certain other enzymes (1999), Arch. Histol. Cytol., 62, 273-281.
[Ashida 2001] Ashida, H.; Yamamoto, K.; Kumagai, H. Enzymatic syntheses of T antigen-containing glycolipid mimicry using the transglycosylation activity of endo-alpha-N-acetylgalactosaminidase (2001), Carbohydr. Res., 330, 487-493.
[Fujita 2005] Fujita, K.; Oura, F.; Nagamine, N.; Katayama, T.; Hiratake, J.; Sakata, K.; Kumagai, H.; Yamamoto, K. Identification and molecular cloning of a novel glycoside hydrolase family of core 1 type O-glycan-specific endo-alpha-N-acetylgalactosaminidase from Bifidobacterium longum (2005), J. Biol. Chem., 280, 37415-37422.
[Katayama 2005] Katayama, T.; Fujita, K.; Yamamoto, K. Novel bifidobacterial glycosidases acting on sugar chains of mucin glycoproteins (2005), J. Biosci. Bioeng., 99, 457-465.
[Goda 2008] Goda, H.M.; Ushigusa, K.; Ito, H.; Okino, N.; Narimatsu, H.; Ito, M. Molecular cloning, expression, and characterization of a novel endo-alpha-N-acetylgalactosaminidase from Enterococcus faecalis (2008), Biochem. Biophys. Res. Commun., 375, 541-546.
[Ashida 2008] Ashida, H.; Maki, R.; Ozawa, H.; Tani, Y.; Kiyohara, M.; Fujita, M.; Imamura, A.; Ishida, H.; Kiso, M.; Yamamoto, K. Characterization of two different endo-alpha-N-acetylgalactosaminidases from probiotic and pathogenic enterobacteria, Bifidobacterium longum and Clostridium perfringens (2008), Glycobiology, 18, 727-734.
[Gregg 2009] Gregg, K.J.; Boraston, A.B. Cloning, recombinant production, crystallization and preliminary X-ray diffraction analysis of a family 101 glycoside hydrolase from Streptococcus pneumoniae (2009), Acta Crystallogr. Sect. F, 65, 133-135.
[Willis 2009] Willis, L.M.; Zhang, R.; Reid, A.; Withers, S.G.; Wakarchuk, W.W. Mechanistic investigation of the endo-alpha-N-acetylgalactosaminidase from Streptococcus pneumoniae R6 (2009), Biochemistry, 48, 10334-10341.
[Ashida 2010] Ashida, H.; Ozawa, H.; Fujita, K.; Suzuki, S.; Yamamoto, K. Syntheses of mucin-type O-glycopeptides and oligosaccharides using transglycosylation and reverse-hydrolysis activities of Bifidobacterium endo-alpha-N-acetylgalactosaminidase (2010), Glycoconj. J., 27, 125-132.
[Suzuki 2009] Suzuki, R.; Katayama, T.; Kitaoka, M.; Kumagai, H.; Wakagi, T.; Shoun, H.; Ashida, H.; Yamamoto, K.; Fushinobu, S. Crystallographic and mutational analyses of substrate recognition of endo-alpha-N-acetylgalactosaminidase from Bifidobacterium longum (2009), J. Biochem., 146, 389-398.
[Kiyohara 2012] Kiyohara, M.; Nakatomi, T.; Kurihara, S.; Fushinobu, S.; Suzuki, H.; Tanaka, T.; Shoda, S.; Kitaoka, M.; Katayama, T.; Yamamoto, K.; Ashida, H. alpha-N-acetylgalactosaminidase from infant-associated bifidobacteria belonging to novel glycoside hydrolase family 129 is implicated in alternative mucin degradation pathway (2012), J. Biol. Chem., 287, 693-700.